(S)-3-amino-3-phenylpropanoate + 2-oxoglutarate = 3-oxo-3-phenylpropanoate + L-glutamate
Rhea reaction RHEA:47320

Left side:
- (S)-3-amino-3-phenylpropanoate [(S)-3-ammonio-3-phenylpropanoate]: CHEBI:68506; formula C9H11NO2, charge 0; SMILES [NH3+][C@@H](CC(=O)[O-])c1ccccc1
- 2-oxoglutarate [2-oxoglutarate(2−)]: CHEBI:16810; formula C5H4O5, charge -2; SMILES O=C([O-])CCC(=O)C(=O)[O-]
Right side:
- 3-oxo-3-phenylpropanoate [3-oxo-3-phenylpropionate]: CHEBI:22731; formula C9H7O3, charge -1; SMILES O=C([O-])CC(=O)c1ccccc1
- L-glutamate [L-glutamate(1−)]: CHEBI:29985; formula C5H8NO4, charge -1; SMILES [NH3+][C@@H](CCC(=O)[O-])C(=O)[O-]
Reaction SMILES (left to right): [NH3+][C@@H](CC(=O)[O-])C1=CC=CC=C1.O=C([O-])CCC(=O)C(=O)[O-]>>O=C([O-])CC(=O)C1=CC=CC=C1.[NH3+][C@@H](CCC(=O)[O-])C(=O)[O-]
Status: approved, chemically balanced.
Cross-references: MetaCyc ADP-RIBOSYLARGININE-HYDROLASE-RXN; KEGG R07626

Enzymes curated in Swiss-Prot (1 proteins, 1 organisms):
- Variovorax paradoxus: Beta-phenylalanine transaminase (H8WR05; experimental; PMID:23087034)

Literature: PMID:23087034
